Relations of Homo sapiens MAP3K13 in Comparative Toxicogenomics Database, through Pathway Commons

MAP3K13 is affected by 4,4'-sulfonyldiphenol [PMID 31601247]; Copper [PMID 24690739]; Glyphosate [PMID 31295307]; N(alpha)-methyl-L-tryptophan [PMID 31054353]; Nor-9-carboxy-delta9-THC [PMID 30521419]; acrylamide [PMID 32763439]; aflatoxin B1 [PMID 20106945, 22100608]; all-trans-retinoic acid [PMID 33167477]; benzo[a]pyrene [PMID 27901495]; copper(II) sulfate [PMID 19549813]; cyclosporin A [PMID 20106945, 25562108]; dicrotophos [PMID 28302478]; disulfiram [PMID 24690739]; diuron [PMID 35967413]; ethanol [PMID 23378141]; folic acid [PMID 23378141]; methylmercury chloride [PMID 28001369]; paracetamol [PMID 21420995]; perfluorooctanoic acid [PMID 25868421]; quercetin [PMID 21632981]; resorcinol [PMID 22623647]; sertraline [PMID 24865413]; sodium arsenite [PMID 22714537]; sunitinib [PMID 31533062]; thapsigargin [PMID 22378314].
MAP3K13 is affected by trichostatin A [PMID 28542535]; tunicamycin [PMID 22378314]; valproic acid [PMID 23179753]; zinc sulfate [PMID 16330358].